Reaction: sn-glycero-3-phospho-(1'-rac-glycerol) (MNXM1106891) + acyl phosphatidylglycerol (MNXM91471) = Phosphatidylglycerol (Ecoli) (MNXM90562) + acyl-glycerophosphoglycerol (MNXM90938)
Not balanced or not checked.
Compounds:
- sn-glycero-3-phospho-(1'-rac-glycerol) (MNXM1106891; chebi:84515), C6H14O8P, charge -1, SMILES O=P([O-])(OCC(O)CO)OC[C@H](O)CO
- acyl phosphatidylglycerol (MNXM91471; seedM:cpd15649)
- Phosphatidylglycerol (Ecoli) (MNXM90562; biggM:pg_EC)
- acyl-glycerophosphoglycerol (MNXM90938; seedM:cpd15648)

The same reaction in each source database:
- ModelSEED: acyl-glycerophosphoglycerol + Phospatidylglycerol (Ecoli) = Glycerophosphoglycerol + acyl phosphatidylglycerol

Names: Lysophospholipase L (acyl transfer to phosphatidylglycerol); LPLIPA6

Source identifiers: ModelSEED rxn10087
MetaNetX MNXR136174
